OptFlux repository model iAK692: Cadmium exchange
Organism: an organism that the file does not name
2 reactions.

reaction | equation | compartment | EC | gene rule | PMID
CD2tex: Cadmium (Cd+2) transport via diffusion (extracellular to periplasm) | Cd2+ [cytosol] ⇌ Cd2+ [extra_organism] | several | - | - | -
Boundary reactions, extra_organism, both ways: Cd2+.